Possible Homo sapiens genes, matched automatically to the figure's text: CGAS, IRF3, SAMD9

Caption: Based on our finding, the lack of M062R during MYXV infection induces cGAS-dependent IFN-I production that is also regulated by SAMD9. The SAMD9 effect is at the upstream of the 2’3’-cGAMP production but does not significantly affect cGAS protein synthesis. Overall, SAMD9 plays a positive role in enhancing cGAS-dependent IFN-I induction and regulating the proinflammtory responses in our model system (the dotted line).
Paper: Myxoma virus lacking the host range determinant M062 stimulates cGAS-dependent type 1 interferon response and unique transcriptomic changes in human monocytes/macrophages. Steven J. Conrad, et al. PLoS Pathog. 2022 Sep;18(9):e1010316. PMC9473615, F7
Pathway figure: SAMD9 effect to DNA sensing pathway and proinflammatory responses
